histidinol-phosphate aminotransferase imidazole acetol-phosphate transaminase (hisC1, PA4447); also called his8

Organism: Pseudomonas aeruginosa PAO1
Location: Cytoplasmic
General function: cellular amino acid metabolic process, histidine biosynthetic process, metabolic process, biosynthetic process
Specific function: histidinol-phosphate transaminase activity, transferase activity, catalytic activity, pyridoxal phosphate binding

Reactions:
2-oxo-3-phenylpropanoate + L-glutamate => L-phenylalanine + 2-oxoglutarate

Gene Ontology:
Function: histidinol-phosphate transaminase activity; transferase activity; catalytic activity; pyridoxal phosphate binding
Process: cellular amino acid metabolic process; histidine biosynthetic process; metabolic process; biosynthetic process